Curated chemical-gene interactions, Comparative Toxicogenomics Database (part 3 of 8)
Organism: Mus musculus

- [lard co-treated with Cholesterol, Dietary co-treated with Dietary Sucrose co-treated with the compound co-treated with Glucose] results in decreased expression of DISC1 mRNA (PMID 37567420)
- [lard co-treated with Cholesterol, Dietary co-treated with Dietary Sucrose co-treated with the compound co-treated with Glucose co-treated with Herbicides] results in increased expression of DLK1 mRNA (PMID 37567420)
- [lard co-treated with Cholesterol, Dietary co-treated with Dietary Sucrose co-treated with the compound co-treated with Glucose co-treated with Glyphosate] results in increased expression of DNASE1L3 mRNA (PMID 37567420)
- [Tribulus extract co-treated with the compound] results in decreased expression of DNM1L protein modified form (PMID 36214339)
- [lard co-treated with Cholesterol, Dietary co-treated with Dietary Sucrose co-treated with the compound co-treated with Glucose co-treated with 2,4-Dichlorophenoxyacetic Acid] results in decreased expression of DOK7 mRNA (PMID 37567420)
- [Dietary Fats co-treated with Cholesterol, Dietary co-treated with Dietary Sucrose co-treated with the compound co-treated with Ethanol] results in increased expression of DPP4 mRNA (PMID 37271273)
- [Dietary Fats co-treated with Cholesterol, Dietary co-treated with Dietary Sucrose co-treated with the compound co-treated with Ethanol] results in increased expression of DPP4 protein (PMID 37271273)
- [Dietary Fats co-treated with Cholesterol, Dietary co-treated with Dietary Sucrose co-treated with the compound] results in increased expression of DPP4 mRNA (PMID 37271273)
- [lard co-treated with Cholesterol, Dietary co-treated with Dietary Sucrose co-treated with the compound co-treated with Glucose co-treated with Glyphosate] results in decreased expression of DPP6 mRNA (PMID 37567420)
- [lard co-treated with Cholesterol, Dietary co-treated with Dietary Sucrose co-treated with the compound co-treated with Glucose] results in decreased expression of DSCAML1 mRNA (PMID 37567420)
- [lard co-treated with Cholesterol, Dietary co-treated with Dietary Sucrose co-treated with the compound co-treated with Glucose co-treated with 2,4-Dichlorophenoxyacetic Acid] results in increased expression of DUSP5 mRNA (PMID 37567420)
- [lard co-treated with Cholesterol, Dietary co-treated with Dietary Sucrose co-treated with the compound co-treated with Glucose] results in increased expression of EDARADD mRNA (PMID 37567420)
- [lard co-treated with Cholesterol, Dietary co-treated with Dietary Sucrose co-treated with the compound co-treated with Glucose co-treated with Glyphosate] results in decreased expression of EFHC1 mRNA (PMID 37567420)
- [lard co-treated with Cholesterol, Dietary co-treated with Dietary Sucrose co-treated with the compound co-treated with Glucose co-treated with Herbicides] results in increased expression of EGR1 mRNA (PMID 37567420)
- [lard co-treated with Cholesterol, Dietary co-treated with Dietary Sucrose co-treated with the compound co-treated with Glucose] results in increased expression of EGR2 mRNA (PMID 37567420)
- [lard co-treated with Cholesterol, Dietary co-treated with Dietary Sucrose co-treated with the compound co-treated with Glucose] results in decreased expression of EHHADH mRNA (PMID 37567420)
- Phenylbutyrates inhibits the reaction [the compound results in increased phosphorylation of EIF2AK3 protein] (PMID 22698815)
- Phenylbutyrates inhibits the reaction [the compound results in increased phosphorylation of EIF2S1 protein] (PMID 22698815)
- Sorbic Acid affects the reaction [the compound affects the expression of ELOVL3 mRNA] (PMID 39519554)
- [lard co-treated with Cholesterol, Dietary co-treated with Dietary Sucrose co-treated with the compound co-treated with Glucose co-treated with Herbicides] results in decreased expression of EMC1 mRNA (PMID 37567420)
- [lard co-treated with Cholesterol, Dietary co-treated with Dietary Sucrose co-treated with the compound co-treated with Glucose] results in decreased expression of ENKUR mRNA (PMID 37567420)
- [lard co-treated with Cholesterol, Dietary co-treated with Dietary Sucrose co-treated with the compound co-treated with Glucose] results in decreased expression of ENTPD4 mRNA (PMID 37567420)
- [lard co-treated with Cholesterol, Dietary co-treated with Dietary Sucrose co-treated with the compound co-treated with Glucose] results in decreased expression of EPB42 mRNA (PMID 37567420)
- [lard co-treated with Cholesterol, Dietary co-treated with Dietary Sucrose co-treated with the compound co-treated with Glucose] results in decreased expression of EPOP mRNA (PMID 37567420)
- [lard co-treated with Cholesterol, Dietary co-treated with Dietary Sucrose co-treated with the compound co-treated with Glucose] results in increased expression of EPPK1 mRNA (PMID 37567420)
- [lard co-treated with Cholesterol, Dietary co-treated with Dietary Sucrose co-treated with the compound co-treated with Glucose co-treated with Glyphosate] results in increased expression of EPSTI1 mRNA (PMID 37567420)
- [lard co-treated with Cholesterol, Dietary co-treated with Dietary Sucrose co-treated with the compound co-treated with Glucose] results in decreased expression of ERN2 mRNA (PMID 37567420)
- [lard co-treated with Cholesterol, Dietary co-treated with Dietary Sucrose co-treated with the compound co-treated with Glucose co-treated with Glyphosate] results in increased expression of F13A1 mRNA (PMID 37567420)
- [lard co-treated with Cholesterol, Dietary co-treated with Dietary Sucrose co-treated with the compound co-treated with Glucose] results in increased expression of F7 mRNA (PMID 37567420)
- [lard co-treated with Cholesterol, Dietary co-treated with Dietary Sucrose co-treated with the compound co-treated with Glucose co-treated with Glyphosate] results in increased expression of FAM136B-PS mRNA (PMID 37567420)
- [lard co-treated with Cholesterol, Dietary co-treated with Dietary Sucrose co-treated with the compound co-treated with Glucose] results in decreased expression of FAM136B-PS mRNA (PMID 37567420)
- [lard co-treated with Cholesterol, Dietary co-treated with Dietary Sucrose co-treated with the compound co-treated with Glucose co-treated with 2,4-Dichlorophenoxyacetic Acid] results in increased expression of FAM163A mRNA (PMID 37567420)
- [lard co-treated with Cholesterol, Dietary co-treated with Dietary Sucrose co-treated with the compound co-treated with Glucose] results in increased expression of FAM163B mRNA (PMID 37567420)
- [lard co-treated with Cholesterol, Dietary co-treated with Dietary Sucrose co-treated with the compound co-treated with Glucose] results in increased expression of FAM167A mRNA (PMID 37567420)
- [lard co-treated with Cholesterol, Dietary co-treated with Dietary Sucrose co-treated with the compound co-treated with Glucose co-treated with Herbicides] results in increased expression of FAM178B mRNA (PMID 37567420)
- [lard co-treated with Cholesterol, Dietary co-treated with Dietary Sucrose co-treated with the compound co-treated with Glucose co-treated with Glyphosate] results in increased expression of FASL mRNA (PMID 37567420)
- FGF21 gene mutant form inhibits the reaction [the compound results in increased expression of FASN mRNA] (PMID 28123933)
- Phenylbutyrates inhibits the reaction [the compound results in increased expression of FASN mRNA] (PMID 22698815)
- Plant Preparations inhibits the reaction [the compound results in increased expression of FASN protein] (PMID 27531227)
- SCD1 gene mutant form inhibits the reaction [the compound results in increased expression of FASN mRNA] (PMID 15066988)
- Triolein inhibits the reaction [SCD1 gene mutant form inhibits the reaction [the compound results in increased expression of FASN mRNA]] (PMID 15066988)
- Triolein promotes the reaction [the compound results in increased expression of FASN mRNA] (PMID 15066988)
- [lard co-treated with Cholesterol, Dietary co-treated with Dietary Sucrose co-treated with the compound co-treated with Glucose co-treated with Glyphosate] results in decreased expression of FAT3 mRNA (PMID 37567420)
- [lard co-treated with Cholesterol, Dietary co-treated with Dietary Sucrose co-treated with the compound co-treated with Glucose] results in increased expression of FAT3 mRNA (PMID 37567420)
- [lard co-treated with Cholesterol, Dietary co-treated with Dietary Sucrose co-treated with the compound co-treated with Glucose] results in increased expression of FAXC mRNA (PMID 37567420)
- [lard co-treated with Cholesterol, Dietary co-treated with Dietary Sucrose co-treated with the compound co-treated with Glucose] results in decreased expression of FBXO47 mRNA (PMID 37567420)
- [lard co-treated with Cholesterol, Dietary co-treated with Dietary Sucrose co-treated with the compound co-treated with Glucose co-treated with 2,4-Dichlorophenoxyacetic Acid] results in increased expression of FBXO48 mRNA (PMID 37567420)
- [lard co-treated with Cholesterol, Dietary co-treated with Dietary Sucrose co-treated with the compound co-treated with Glucose] results in decreased expression of FBXO48 mRNA (PMID 37567420)
- [lard co-treated with Cholesterol, Dietary co-treated with Dietary Sucrose co-treated with the compound co-treated with Glucose co-treated with Glyphosate] results in increased expression of FCGR4 mRNA (PMID 37567420)
- [lard co-treated with Cholesterol, Dietary co-treated with Dietary Sucrose co-treated with the compound co-treated with Glucose] results in decreased expression of FCRLB mRNA (PMID 37567420)
- [lard co-treated with Cholesterol, Dietary co-treated with Dietary Sucrose co-treated with the compound co-treated with Glucose co-treated with Herbicides] results in decreased expression of FEN1 mRNA (PMID 37567420)
- [lard co-treated with Cholesterol, Dietary co-treated with Dietary Sucrose co-treated with the compound co-treated with Glucose co-treated with 2,4-Dichlorophenoxyacetic Acid] results in decreased expression of FENDRR mRNA (PMID 37567420)
- [lard co-treated with Cholesterol, Dietary co-treated with Dietary Sucrose co-treated with the compound co-treated with Glucose co-treated with 2,4-Dichlorophenoxyacetic Acid] results in increased expression of FFAR3 mRNA (PMID 37567420)
- [lard co-treated with Cholesterol, Dietary co-treated with Dietary Sucrose co-treated with the compound co-treated with Glucose] results in decreased expression of FFAR3 mRNA (PMID 37567420)
- FGF21 gene mutant form inhibits the reaction [the compound results in increased expression of KHK mRNA] (PMID 28123933)
- FGF21 gene mutant form inhibits the reaction [the compound results in increased expression of MLXIPL mRNA alternative form] (PMID 28123933)
- FGF21 gene mutant form inhibits the reaction [the compound results in increased expression of MTTP mRNA] (PMID 28123933)
- FGF21 gene mutant form inhibits the reaction [the compound results in increased expression of PKLR mRNA] (PMID 28123933)
- FGF21 gene mutant form inhibits the reaction [the compound results in increased expression of SCD1 mRNA] (PMID 28123933)
- FGF21 gene mutant form inhibits the reaction [the compound results in increased secretion of very low density lipoprotein triglyceride] (PMID 28123933)
- FGF21 gene mutant form results in increased susceptibility to the compound (PMID 28123933)
- [FGF21 gene mutant form results in increased susceptibility to the compound] which results in decreased abundance of Blood Glucose (PMID 28123933)
- [FGF21 gene mutant form results in increased susceptibility to the compound] which results in increased expression of MMP2 mRNA (PMID 28123933)
- [FGF21 gene mutant form results in increased susceptibility to the compound] which results in increased expression of TGFB1 mRNA (PMID 28123933)
- [FGF21 gene mutant form results in increased susceptibility to the compound] which results in increased expression of TGFB2 mRNA (PMID 28123933)
- MLXIPL gene mutant form inhibits the reaction [the compound results in increased expression of FGF21 mRNA] (PMID 28123933)
- MLXIPL gene mutant form inhibits the reaction [the compound results in increased secretion of FGF21 protein] (PMID 28123933)
- [lard co-treated with Cholesterol, Dietary co-treated with Dietary Sucrose co-treated with the compound co-treated with Glucose] results in increased expression of FGG mRNA (PMID 37567420)
- [lard co-treated with Cholesterol, Dietary co-treated with Dietary Sucrose co-treated with the compound co-treated with Glucose co-treated with 2,4-Dichlorophenoxyacetic Acid] results in decreased expression of FHAD1 mRNA (PMID 37567420)
- [lard co-treated with Cholesterol, Dietary co-treated with Dietary Sucrose co-treated with the compound co-treated with Glucose co-treated with 2,4-Dichlorophenoxyacetic Acid] results in decreased expression of FLG mRNA (PMID 37567420)
- [lard co-treated with Cholesterol, Dietary co-treated with Dietary Sucrose co-treated with the compound co-treated with Glucose] results in decreased expression of FMO3 mRNA (PMID 37567420)
- Sorbic Acid affects the reaction [the compound affects the expression of FMO3 mRNA] (PMID 39519554)
- [lard co-treated with Cholesterol, Dietary co-treated with Dietary Sucrose co-treated with the compound co-treated with Glucose co-treated with Herbicides] results in increased expression of FOXA3 mRNA (PMID 37567420)
- [lard co-treated with Cholesterol, Dietary co-treated with Dietary Sucrose co-treated with the compound co-treated with Glucose] results in increased expression of FOXF2 mRNA (PMID 37567420)
- [lard co-treated with Cholesterol, Dietary co-treated with Dietary Sucrose co-treated with the compound co-treated with Glucose] results in increased expression of FRMD3 mRNA (PMID 37567420)
- [lard co-treated with Cholesterol, Dietary co-treated with Dietary Sucrose co-treated with the compound co-treated with Glucose] results in decreased expression of FRMPD3 mRNA (PMID 37567420)
- [lard co-treated with Cholesterol, Dietary co-treated with Dietary Sucrose co-treated with the compound co-treated with Glucose co-treated with Glyphosate] results in decreased expression of FSBP mRNA (PMID 37567420)
- [lard co-treated with Cholesterol, Dietary co-treated with Dietary Sucrose co-treated with the compound co-treated with Glucose co-treated with Herbicides] results in increased expression of FSIP1 mRNA (PMID 37567420)
- [lard co-treated with Cholesterol, Dietary co-treated with Dietary Sucrose co-treated with the compound co-treated with Glucose] results in decreased expression of FUT1 mRNA (PMID 37567420)
- [lard co-treated with Cholesterol, Dietary co-treated with Dietary Sucrose co-treated with the compound co-treated with Glucose co-treated with Glyphosate] results in decreased expression of FUT2 mRNA (PMID 37567420)
- [lard co-treated with Cholesterol, Dietary co-treated with Dietary Sucrose co-treated with the compound co-treated with Glucose] results in increased expression of FUT2 mRNA (PMID 37567420)
- [lard co-treated with Cholesterol, Dietary co-treated with Dietary Sucrose co-treated with the compound co-treated with Glucose] results in decreased expression of GABBR2 mRNA (PMID 37567420)
- [lard co-treated with Cholesterol, Dietary co-treated with Dietary Sucrose co-treated with the compound co-treated with Glucose] results in increased expression of GABRP mRNA (PMID 37567420)
- [lard co-treated with Cholesterol, Dietary co-treated with Dietary Sucrose co-treated with the compound co-treated with Glucose] results in decreased expression of GABRQ mRNA (PMID 37567420)
- [lard co-treated with Cholesterol, Dietary co-treated with Dietary Sucrose co-treated with the compound co-treated with Glucose co-treated with 2,4-Dichlorophenoxyacetic Acid] results in decreased expression of GALNT16 mRNA (PMID 37567420)
- [lard co-treated with Cholesterol, Dietary co-treated with Dietary Sucrose co-treated with the compound co-treated with Glucose co-treated with 2,4-Dichlorophenoxyacetic Acid] results in increased expression of GALNT2 mRNA (PMID 37567420)
- [lard co-treated with Cholesterol, Dietary co-treated with Dietary Sucrose co-treated with the compound co-treated with Glucose co-treated with Glyphosate] results in increased expression of GALNT6 mRNA (PMID 37567420)
- [lard co-treated with Cholesterol, Dietary co-treated with Dietary Sucrose co-treated with the compound co-treated with Glucose] results in increased expression of GAPDH mRNA (PMID 37567420)
- Sorbic Acid affects the reaction [the compound affects the expression of GAS6 mRNA] (PMID 39519554)
- [lard co-treated with Cholesterol, Dietary co-treated with Dietary Sucrose co-treated with the compound co-treated with Glucose co-treated with Glyphosate] results in increased expression of GBP2 mRNA (PMID 37567420)
- [lard co-treated with Cholesterol, Dietary co-treated with Dietary Sucrose co-treated with the compound co-treated with Glucose co-treated with Glyphosate] results in increased expression of GBP3 mRNA (PMID 37567420)
- Sodium Benzoate affects the reaction [the compound affects the expression of GBP3 mRNA] (PMID 39519554)
- Sorbic Acid affects the reaction [the compound affects the expression of GBP3 mRNA] (PMID 39519554)
- [lard co-treated with Cholesterol, Dietary co-treated with Dietary Sucrose co-treated with the compound co-treated with Glucose co-treated with Glyphosate] results in increased expression of GBP4 mRNA (PMID 37567420)
- [lard co-treated with Cholesterol, Dietary co-treated with Dietary Sucrose co-treated with the compound co-treated with Glucose co-treated with Glyphosate] results in increased expression of GBP7 mRNA (PMID 37567420)
- [lard co-treated with Cholesterol, Dietary co-treated with Dietary Sucrose co-treated with the compound co-treated with Glucose co-treated with Glyphosate] results in increased expression of GBP8 mRNA (PMID 37567420)
- [lard co-treated with Cholesterol, Dietary co-treated with Dietary Sucrose co-treated with the compound co-treated with Glucose] results in increased expression of GC mRNA (PMID 37567420)
- [lard co-treated with Cholesterol, Dietary co-treated with Dietary Sucrose co-treated with the compound co-treated with Glucose co-treated with Herbicides] results in increased expression of GCK mRNA (PMID 37567420)
- [lard co-treated with Cholesterol, Dietary co-treated with Dietary Sucrose co-treated with the compound co-treated with Glucose co-treated with 2,4-Dichlorophenoxyacetic Acid] results in increased expression of GCSAM mRNA (PMID 37567420)
- [lard co-treated with Cholesterol, Dietary co-treated with Dietary Sucrose co-treated with the compound co-treated with Glucose co-treated with Glyphosate] results in increased expression of GDAP1L1 mRNA (PMID 37567420)
- [lard co-treated with Cholesterol, Dietary co-treated with Dietary Sucrose co-treated with the compound co-treated with Glucose] results in decreased expression of GDF7 mRNA (PMID 37567420)
- [lard co-treated with Cholesterol, Dietary co-treated with Dietary Sucrose co-treated with the compound co-treated with Glucose] results in decreased expression of GHRHR mRNA (PMID 37567420)
- [lard co-treated with Cholesterol, Dietary co-treated with Dietary Sucrose co-treated with the compound co-treated with Glucose co-treated with Glyphosate] results in increased expression of GIMAP3 mRNA (PMID 37567420)
- [lard co-treated with Cholesterol, Dietary co-treated with Dietary Sucrose co-treated with the compound co-treated with Glucose co-treated with 2,4-Dichlorophenoxyacetic Acid] results in decreased expression of GLI2 mRNA (PMID 37567420)
- [lard co-treated with Cholesterol, Dietary co-treated with Dietary Sucrose co-treated with the compound co-treated with Glucose co-treated with Glyphosate] results in increased expression of GLIPR1 mRNA (PMID 37567420)
- [lard co-treated with Cholesterol, Dietary co-treated with Dietary Sucrose co-treated with the compound co-treated with Glucose co-treated with Glyphosate] results in decreased expression of GLT8D2 mRNA (PMID 37567420)
- [lard co-treated with Cholesterol, Dietary co-treated with Dietary Sucrose co-treated with the compound co-treated with Glucose co-treated with 2,4-Dichlorophenoxyacetic Acid] results in increased expression of GNA15 mRNA (PMID 37567420)
- [lard co-treated with Cholesterol, Dietary co-treated with Dietary Sucrose co-treated with the compound co-treated with Glucose] results in decreased expression of GNAT2 mRNA (PMID 37567420)
- GNAT3 protein affects the susceptibility to the compound (PMID 16740645)
- [Dietary Fats co-treated with the compound] results in increased expression of GNMT mRNA (PMID 29416063)
- [lard co-treated with Cholesterol, Dietary co-treated with Dietary Sucrose co-treated with the compound co-treated with Glucose co-treated with 2,4-Dichlorophenoxyacetic Acid] results in decreased expression of GOLT1A mRNA (PMID 37567420)
- [lard co-treated with Cholesterol, Dietary co-treated with Dietary Sucrose co-treated with the compound co-treated with Glucose co-treated with 2,4-Dichlorophenoxyacetic Acid] results in decreased expression of GP5 mRNA (PMID 37567420)
- [lard co-treated with Cholesterol, Dietary co-treated with Dietary Sucrose co-treated with the compound co-treated with Glucose co-treated with 2,4-Dichlorophenoxyacetic Acid] results in increased expression of GP6 mRNA (PMID 37567420)
- [lard co-treated with Cholesterol, Dietary co-treated with Dietary Sucrose co-treated with the compound co-treated with Glucose] results in decreased expression of GP9 mRNA (PMID 37567420)
- [lard co-treated with Cholesterol, Dietary co-treated with Dietary Sucrose co-treated with the compound co-treated with Glucose co-treated with Herbicides] results in decreased expression of GPC5 mRNA (PMID 37567420)
- [lard co-treated with Cholesterol, Dietary co-treated with Dietary Sucrose co-treated with the compound co-treated with Glucose co-treated with Herbicides] results in decreased expression of GPHA2 mRNA (PMID 37567420)
- [lard co-treated with Cholesterol, Dietary co-treated with Dietary Sucrose co-treated with the compound co-treated with Glucose] results in increased expression of GPNMB mRNA (PMID 37567420)
- [lard co-treated with Cholesterol, Dietary co-treated with Dietary Sucrose co-treated with the compound co-treated with Glucose co-treated with 2,4-Dichlorophenoxyacetic Acid] results in decreased expression of GPR151 mRNA (PMID 37567420)
- [lard co-treated with Cholesterol, Dietary co-treated with Dietary Sucrose co-treated with the compound co-treated with Glucose co-treated with 2,4-Dichlorophenoxyacetic Acid] results in increased expression of GPR171 mRNA (PMID 37567420)
- [lard co-treated with Cholesterol, Dietary co-treated with Dietary Sucrose co-treated with the compound co-treated with Glucose] results in decreased expression of GPR85 mRNA (PMID 37567420)
- [lard co-treated with Cholesterol, Dietary co-treated with Dietary Sucrose co-treated with the compound co-treated with Glucose] results in decreased expression of GPR87 mRNA (PMID 37567420)
- [lard co-treated with Cholesterol, Dietary co-treated with Dietary Sucrose co-treated with the compound co-treated with Glucose co-treated with Glyphosate] results in decreased expression of GPRIN1 mRNA (PMID 37567420)
- [Dietary Fats co-treated with Cholesterol, Dietary co-treated with Dietary Sucrose co-treated with the compound co-treated with Ethanol] results in increased expression of GPT protein (PMID 37271273)
- [Dietary Fats co-treated with Cholesterol, Dietary co-treated with Dietary Sucrose co-treated with the compound] results in increased expression of GPT protein (PMID 37271273)
- [the compound co-treated with Ethanol] results in increased expression of GPT protein (PMID 26858005)
- Plant Preparations inhibits the reaction [the compound results in increased activity of GPT protein] (PMID 27531227)
- [lard co-treated with Cholesterol, Dietary co-treated with Dietary Sucrose co-treated with the compound co-treated with Glucose co-treated with Glyphosate] results in increased expression of GRAP2 mRNA (PMID 37567420)
- [lard co-treated with Cholesterol, Dietary co-treated with Dietary Sucrose co-treated with the compound co-treated with Glucose] results in increased expression of GREM1 mRNA (PMID 37567420)
- [lard co-treated with Cholesterol, Dietary co-treated with Dietary Sucrose co-treated with the compound co-treated with Glucose co-treated with Glyphosate] results in decreased expression of GREM2 mRNA (PMID 37567420)
- [lard co-treated with Cholesterol, Dietary co-treated with Dietary Sucrose co-treated with the compound co-treated with Glucose co-treated with 2,4-Dichlorophenoxyacetic Acid] results in decreased expression of GSSOS1 mRNA (PMID 37567420)
- [lard co-treated with Cholesterol, Dietary co-treated with Dietary Sucrose co-treated with the compound co-treated with Glucose] results in decreased expression of GSSOS2 mRNA (PMID 37567420)
- [lard co-treated with Cholesterol, Dietary co-treated with Dietary Sucrose co-treated with the compound co-treated with Glucose co-treated with 2,4-Dichlorophenoxyacetic Acid] results in decreased expression of GUCY2E mRNA (PMID 37567420)
- [lard co-treated with Cholesterol, Dietary co-treated with Dietary Sucrose co-treated with the compound co-treated with Glucose co-treated with Glyphosate] results in increased expression of GVIN1 mRNA (PMID 37567420)
- [lard co-treated with Cholesterol, Dietary co-treated with Dietary Sucrose co-treated with the compound co-treated with Glucose co-treated with Glyphosate] results in increased expression of GZMB mRNA (PMID 37567420)
- [lard co-treated with Cholesterol, Dietary co-treated with Dietary Sucrose co-treated with the compound co-treated with Glucose co-treated with Glyphosate] results in increased expression of H2-AB1 mRNA (PMID 37567420)
- [Dietary Fats co-treated with Cholesterol, Dietary co-treated with Dietary Sucrose co-treated with the compound co-treated with Ethanol] results in increased expression of H2AX mRNA (PMID 37271273)
- [Dietary Fats co-treated with Cholesterol, Dietary co-treated with Dietary Sucrose co-treated with the compound] results in increased expression of H2AX mRNA (PMID 37271273)
- [lard co-treated with Cholesterol, Dietary co-treated with Dietary Sucrose co-treated with the compound co-treated with Glucose co-treated with Glyphosate] results in increased expression of H2-DMA mRNA (PMID 37567420)
- [lard co-treated with Cholesterol, Dietary co-treated with Dietary Sucrose co-treated with the compound co-treated with Glucose co-treated with Glyphosate] results in increased expression of H2-DMB1 mRNA (PMID 37567420)
- [lard co-treated with Cholesterol, Dietary co-treated with Dietary Sucrose co-treated with the compound co-treated with Glucose co-treated with Glyphosate] results in increased expression of H2-K1 mRNA (PMID 37567420)
- [lard co-treated with Cholesterol, Dietary co-treated with Dietary Sucrose co-treated with the compound co-treated with Glucose co-treated with Glyphosate] results in increased expression of H2-M2 mRNA (PMID 37567420)
- [lard co-treated with Cholesterol, Dietary co-treated with Dietary Sucrose co-treated with the compound co-treated with Glucose co-treated with Glyphosate] results in increased expression of H2-M3 mRNA (PMID 37567420)
- [lard co-treated with Cholesterol, Dietary co-treated with Dietary Sucrose co-treated with the compound co-treated with Glucose co-treated with Glyphosate] results in increased expression of H2-Q5 mRNA (PMID 37567420)
- [lard co-treated with Cholesterol, Dietary co-treated with Dietary Sucrose co-treated with the compound co-treated with Glucose co-treated with Glyphosate] results in increased expression of H2-Q7 mRNA (PMID 37567420)
- [lard co-treated with Cholesterol, Dietary co-treated with Dietary Sucrose co-treated with the compound co-treated with Glucose co-treated with Glyphosate] results in increased expression of H2-T10 mRNA (PMID 37567420)
- [lard co-treated with Cholesterol, Dietary co-treated with Dietary Sucrose co-treated with the compound co-treated with Glucose] results in decreased expression of HALR1 mRNA (PMID 37567420)
- [lard co-treated with Cholesterol, Dietary co-treated with Dietary Sucrose co-treated with the compound co-treated with Glucose co-treated with 2,4-Dichlorophenoxyacetic Acid] results in increased expression of HAMP mRNA (PMID 37567420)

Compound: Fructose (MeSH D005632)
